Aripiprazole
KEGG drug group DG00906

## Class
Neuropsychiatric agent
DG03200  Antipsychotic agent
DG03064  Atypical antipsychotic
Metabolizing enzyme substrate
DG01644  CYP2D6 substrate
DG01633  CYP3A/CYP3A4 substrate
DG02913  CYP3A4 substrate

## Members
D01164  Aripiprazole (JP19/USP/INN)  <JP/US>
D10355  Aripiprazole cavoxil (USAN)
D10364  Aripiprazole lauroxil (USAN)  <US>
D10516  Aripiprazole hydrate (JAN)  <JP/US>

## Comment
ATC code: N05AX12
